YcxD regulon
Clostridium botulinum A str. ATCC 3502, RegPrecise 3

Biological process: Multidrug efflux
Regulator family: GntR/MocR
Regulator locus tag: CBO2012
Regulog: YcxD - Clostridia-1
Regulator type: Transcription factor
Size: 1 genes in 1 operons
Method: comparative genomics reconstruction; positions are relative to the first gene's start codon

Regulated operons:
- ycxC. Site: ACCTGTACC-(0)-GGTATAGAT-(12)-TATTGTACC at -127 (score 13.6). Genes: ycxC (CBO2013): DMT superfamily drug/metabolite transporter.
